Organism: Homo sapiens
EC: 3.4.21.92
Location: Mitochondrion matrix
General function: Involved in serine-type endopeptidase activity
Specific function: Clp cleaves peptides in various proteins in a process that requires ATP hydrolysis. Clp may be responsible for a fairly general and central housekeeping function rather than for the degradation of specific substrates
Domains: CLP_protease (PF00574)

Associated metabolites:
Magnesium

Gene Ontology:
Function: peptidase activity; peptidase activity, acting on l-amino acid peptides; hydrolase activity; endopeptidase activity; serine-type endopeptidase activity; catalytic activity
Process: proteolysis; metabolic process; protein metabolic process; macromolecule metabolic process

References:
PMID 14702039, PMID 15489334, PMID 19608861, PMID 19413330, PMID 19892738, PMID 8543061, PMID 10525407, PMID 15522782

Protein: Putative ATP-dependent Clp protease proteolytic subunit, mitochondrial (gene CLPP, UniProt Q16740, HMDBP08707, locus 19p13.3); also called Endopeptidase Clp